Pathway figure: Schematic graph of the regulatory network of the LINC00473/miR-29-3p/Robo1 axis in HCC progression
Paper: Long non-coding RNA LINC00473 acts as a microRNA-29a-3p sponge to promote hepatocellular carcinoma development by activating Robo1-dependent PI3K/AKT/mTOR signaling pathway. Qiqin Song, et al. Ther Adv Med Oncol. 2020;12:1758835920937890. PMC7457704, F8
Candidate Homo sapiens genes, from OCR of the figure and alias matching: APP, AAAS, AAA1, LINC00473, PDE10A, ROBO1, PIK3CA, PIK3CB, PIK3CD, PIK3CG, PIK3R3, PIK3R4, PIK3R5, PIK3R6, PIK3R1, PIK3R2, AKT1, AKT2, AKT3

Caption: Schematic graph of the regulatory network of the LINC00473/miR-29-3p/Robo1 axis in HCC progression. miR-29a-3p negatively regulates Robo1 expression. LINC00473 could act as a ceRNA of miR-29a-3p to promote Robo1 expression, which results in augmented HCC cell proliferation, migration, invasion, and metastasis via activating the PI3K/AKT/mTOR signaling pathway.ceRNA, competing endogenous RNAs; HCC, hepatocellular carcinoma.
